Main findings of this study
Apoptotic vesicles of mesenchymal stem cells promote M2 polarization and alleviate early-onset preeclampsia via miR-191-5p. Ling Li, et al. Stem Cell Res Ther. 2025;16(NA). PMC12312347, F7

Schematic representation of the main findings of this study. Apoptosis was induced in MSCs to produce apoVs, which were endocytosed by macrophages. The vesicles released miR-191-5p to suppress CDK6 protein expression and promoted M2 phenotype polarization by enhancing MMP. Polarized M2 macrophages released PDGF-AB, which bound to PDGF-R on trophoblasts, directly activating the intracellular PI3K-AKT-mTOR signaling pathway, promoting migration and invasion, and improving PE symptoms and prognosis

Text mining of the figure suggests these Homo sapiens genes: MSC, STS, CD63, CD9, CDK6, MTOR
Text mining of the figure suggests these Mus musculus genes: Msc, Sts, Cd63, Cd9, Cdk6, Mtor
